Regulon: IdeR regulon
Species: Blautia hansenii DSM 20583
Database: RegPrecise 3
Biological process: Iron homeostasis
Effector: Iron ion, (Fe2+)
Regulator family: DtxR
Regulator locus tag: BLAHAN_01115
Regulog: IdeR - Clostridia-3
Regulator type: Transcription factor
Regulation mode: repressor
Size: 6 genes in 2 operons
Method: comparative genomics reconstruction; positions are relative to the first gene's start codon

Regulated operons:
Operon BLAHAN_00185-feoB-BLAHAN_00187-BLAHAN_00188
  Sites: AAAATTAGTATAAACTAACTTT at -67 (score 6.4); TGAGTTAGCATGAACTAATTGA at -38 (score 4.4)
  BLAHAN_00185: hypothetical protein
  feoB (BLAHAN_00186): Ferrous iron transport protein B
  BLAHAN_00187: hypothetical protein
  BLAHAN_00188: hypothetical protein
Operon PF10087-BLAHAN_03142
  Sites: GTAGTTAGTTAAAACTAATCAA at -99 (score 4.8); TAAGTTAGATAAGACTAATCAA at -38 (score 4.5)
  PF10087 (BLAHAN_03143): Uncharacterized protein conserved in bacteria
  BLAHAN_03142: hypothetical protein
